AT5G45280
Organism: Arabidopsis thaliana

Receptors in cell-cell communication lists:
- AT1G18280: listed by PlantPhoneDB; from STRING
- FLR1 (Leucine-rich repeat protein FLOR 1): listed by PlantPhoneDB; from plant.MAP